Relations of Homo sapiens PIN4P1 in Comparative Toxicogenomics Database, through Pathway Commons

PIN4P1 is affected by Copper [PMID 24690739]; aflatoxin B1 [PMID 27153756]; disulfiram [PMID 24690739].